Organism: Desulforamulus reducens (strain ATCC BAA-1160 / DSM 100696 / MI-1) (Desulfotomaculum reducens)

Member: Pyridoxal 5'-phosphate synthase subunit PdxT, gene pdxT (Dred_0011), UniProt A4J0G0, EC 4.3.3.6, 3.5.1.2
  aldehydo-D-ribose 5-phosphate + D-glyceraldehyde 3-phosphate + L-glutamine = pyridoxal 5'-phosphate + L-glutamate + phosphate + 3 H2O + H(+) [RHEA:31507]
  L-glutamine + H2O = L-glutamate + NH4(+) [RHEA:15889]
  Evidence for the pathway: by sequence model

Pathway: pyridoxal 5'-phosphate biosynthesis (cofactor biosynthesis) in Desulforamulus reducens (strain ATCC BAA-1160 / DSM 100696 / MI-1) (Desulfotomaculum reducens).
